N-n-decylnicotinium
Rattus norvegicus, Comparative Toxicogenomics Database, MeSH C403088

Interactions in context:
- N-n-decylnicotinium results in decreased activity of [CHRNA4 protein binds to CHRNB2 protein] (PMID 31479693)

Effects on cell and tissue processes:
- N-n-decylnicotinium inhibits the reaction [clothianidin results in increased positive regulation of dopamine secretion], in Corpus Striatum (PMID 31479693)
